Left side:
- 3-bromo-4,5-dihydroxybenzoate: CHEBI:140211; formula C7H4BrO4, charge -1; SMILES O=C([O-])c1cc(O)c(O)c(Br)c1
- bromide: CHEBI:15858; formula Br, charge -1; SMILES [Br-]
- NADPH [NADPH(4−)]: CHEBI:57783; formula C21H26N7O17P3, charge -4; SMILES NC(=O)C1=CN([C@@H]2O[C@H](COP(=O)([O-])OP(=O)([O-])OC[C@H]3O[C@@H](n4cnc5c(N)ncnc54)[C@H](OP(=O)([O-])[O-])[C@@H]3O)[C@@H](O)[C@H]2O)C=CC1
- O2 [dioxygen]: CHEBI:15379; formula O2, charge 0; SMILES O=O
- 3 x H(+) [hydron]: CHEBI:15378; formula H, charge 1; SMILES [H+]
Right side:
- 3,5-dibromobenzene-1,2-diol [3,5-dibromocatechol]: CHEBI:140214; formula C6H4Br2O2, charge 0; SMILES Oc1cc(Br)cc(Br)c1O
- CO2 [carbon dioxide]: CHEBI:16526; formula CO2, charge 0; SMILES O=C=O
- NADP(+) [NADP(3−)]: CHEBI:58349; formula C21H25N7O17P3, charge -3; SMILES NC(=O)c1ccc[n+]([C@@H]2O[C@H](COP(=O)([O-])OP(=O)([O-])OC[C@H]3O[C@@H](n4cnc5c(N)ncnc54)[C@H](OP(=O)([O-])[O-])[C@@H]3O)[C@@H](O)[C@H]2O)c1
- 2 x H2O [water]: CHEBI:15377; formula H2O, charge 0; SMILES O
Reaction SMILES (left to right): O=C([O-])C1=CC(Br)=C(O)C(O)=C1.[Br-].NC(=O)C1=CN([C@@H]2O[C@H](COP(=O)([O-])OP(=O)([O-])OC[C@H]3O[C@@H](N4C=NC5=C4N=CN=C5N)[C@H](OP(=O)([O-])[O-])[C@@H]3O)[C@@H](O)[C@H]2O)C=CC1.O=O.[H+].[H+].[H+]>>OC1=CC(Br)=CC(Br)=C1O.O=C=O.NC(=O)C1=CC=C[N+]([C@@H]2O[C@H](COP(=O)([O-])OP(=O)([O-])OC[C@H]3O[C@@H](N4C=NC5=C4N=CN=C5N)[C@H](OP(=O)([O-])[O-])[C@@H]3O)[C@@H](O)[C@H]2O)=C1.[H]O[H].[H]O[H]
Status: approved, chemically balanced.

Enzymes curated in Swiss-Prot (2 proteins, 2 organisms):
- Marinomonas mediterranea (strain ATCC 700492 / JCM 21426 / NBRC 103028 / MMB-1): bmp5, 4-hydroxybenzoate brominase (decarboxylating) (F2K079; physiological direction left-to-right; experimental; PMID:25061970)
- Pseudoalteromonas luteoviolacea (strain 2ta16): bmp5, 4-hydroxybenzoate brominase (decarboxylating) (V4HM83; physiological direction left-to-right; by similarity)

Literature: PMID:24974229, PMID:25061970

These participants make up RHEA:56376: 3-bromo-4,5-dihydroxybenzoate + bromide + NADPH + O2 + 3 H(+) = 3,5-dibromobenzene-1,2-diol + CO2 + NADP(+) + 2 H2O
Cross-references: MetaCyc RXN-19113; KEGG R12020
Comment: RHEA:56376 part of RHEA:56348
